USPs and p53 signaling pathway
Ubiquitin-specific protease: an emerging key player in cardiomyopathy. Danlei Li, et al. Cell Commun Signal. 2025;23(NA). PMC11921692, F4

USPs and p53 signaling pathway. p53 forms tetramers and translocate into nucleus, where p53 binds and activates target genes transcription to regulate many different biological processes in response to cellular stress. p53 protein keeps at a very level under normal condition, it is tightly regulated by MDM2, which promotes ubiquitination and proteasome-dependent degradation of p53. p53 itself binds to MDM2 to form a feedback loop. ARF binds to MDM2, leading to the rapid degradation of MDM2 and accumulation of p53. p53 proteins and p53 transcriptional activators HIF-1α can be ubiquitinated and proteasomal degraded in normal condition, whereas it is oppositely regulated by DUBs in stress condition. ARF, alternate open reading frame; MDM2, Mouse double minute 2; HIF-1α, hypoxia inducible factor-1α; RBM28, RNA-binding protein; CYLD, cylindromatosis; USP, Ubiquitin-specific protease; Ub, ubiquitin; P, phosphorylation

Candidate Homo sapiens genes, from OCR of the figure and alias matching: USP7, USP10, CYLD, USP9X, USP11, USP39, USP54, USP4, MDM2, HIF1A, USP22, RBM28, AN, USP36
